Organism: Shewanella halifaxensis (strain HAW-EB4)

Member: tRNA-cytidine(32) 2-sulfurtransferase, gene ttcA (Shal_2207), UniProt B0TUN8, EC 2.8.1.-
  cytidine(32) in tRNA + S-sulfanyl-L-cysteinyl-[cysteine desulfurase] + AH2 + ATP => 2-thiocytidine(32) in tRNA + L-cysteinyl-[cysteine desulfurase] + A + AMP + diphosphate + H(+) [RHEA:57048]
  Cofactors: Mg(2+), [4Fe-4S] cluster
  Location: Cytoplasm
  Evidence for the pathway: by sequence model

Pathway: tRNA modification in Shewanella halifaxensis (strain HAW-EB4).
